A KEGG ortholog group

Reactions catalysed:
- 2,4-Diamino-6-nitrotoluene <=> 2,4-Diamino-6-hydroxylaminotoluene (R08034)

Pathways:
- Nitrotoluene degradation (map00633)
- Microbial metabolism in diverse environments (map01120)
- Two-component system (map02020)

Functional classification:
- Enzymes > 1. Oxidoreductases > 1.12  Acting on hydrogen as donor > 1.12.99  With unknown physiological acceptors > 1.12.99.6  hydrogenase (acceptor)

The ortholog described above: hydrogenase large subunit
KEGG ortholog K06281
Symbol: hyaB, hybC
EC: 1.12.99.6

Genes in model organisms:
- Escherichia coli K-12 MG1655: hyaB, hybC

Cross-references:
- COG: COG0374
- GO: 0033748

References:
- Vignais PM et al. Classification and phylogeny of hydrogenases. FEMS Microbiol Rev 25:455-501 (2001) doi:10.1111/j.1574-6976.2001.tb00587.x
